Probable protease SohB (sohB, b1272, UniProt P0AG14)

Organism: Escherichia coli K-12 MG1655
EC: 3.4.21.-
General function: serine-type endopeptidase activity
Specific function: Multicopy suppressor of the HtrA (DegP) null phenotype. It is possibly a protease, not essential for bacterial viability.

Gene Ontology:
Function: integral component of membrane; plasma membrane; serine-type endopeptidase activity